Data on one enzyme class from the literature (BRENDA) (part 13 of 14)
Substrates and products in Acinetobacter sp. RS1: 2-butylidene-cyclopentanone + NADH + H+ -> 2-butyl-cyclopentanone + NAD+ (81% conversion) [Liu 2014]; 2-butylidene-cyclopentanone + NADPH + H+ -> 2-butyl-cyclopentanone + NADP+ [Liu 2014]; 2-hetpylidene-cyclopentanone + NADH + H+ -> 2-heptylcyclopentanone + NAD+ (63% conversion) [Liu 2014]; 2-hetpylidene-cyclopentanone + NADPH + H+ -> 2-heptylcyclopentanone + NADP+ (82% conversion) [Liu 2014]; 2-hexylidene-cyclopentanone + NADH + H+ -> 2-hexylcyclopentanone + NAD+ (61% conversion) [Liu 2014]; 2-hexylidene-cyclopentanone + NADPH + H+ -> 2-hexylcyclopentanone + NADP+ (67% conversion) [Liu 2014]; 2-pentylidene-cyclopentanone + NADH + H+ -> 2-pentyl-cyclopentanone + NAD+ (100% conversion) [Liu 2014]; 2-pentylidene-cyclopentanone + NADPH + H+ -> 2-pentyl-cyclopentanone + NADP+ [Liu 2014]
Cofactors in Acinetobacter sp. RS1: NADH [Liu 2014]; NADPH [Liu 2014]
Subunits in Acinetobacter sp. RS1: x * 28500, SDS-PAGE [Liu 2014]
Molecular weight in Acinetobacter sp. RS1: 28500 Da [Liu 2014]
Cloning in Acinetobacter sp. RS1: expressed in Escherichia coli BL21(DE3) cells [Liu 2014]
Purification in Acinetobacter sp. RS1: HisPrep column chromatography [Liu 2014]
Substrates and products in Helianthus annuus: crotonyl-CoA + NADH + H+ -> butyryl-CoA + NAD+ [Gonzalez-Thuillier 2015]
Cofactors in Helianthus annuus: no activity with NADPH [Gonzalez-Thuillier 2015]; NADH [Gonzalez-Thuillier 2015]
Function in Helianthus annuus: physiological function (the enzyme is able to complement an Escherichia coli JP1111 FabI mutant strain. When ENR2 is expressed together with FabI the proportion of saturated fatty acids decreases from 50 to 30%) [Gonzalez-Thuillier 2015]; physiological function (the enzyme is able to complement an Escherichia coli JP1111 fabI strain) [Gonzalez-Thuillier 2015]
Source tissue in Helianthus annuus: cotyledon (in developing cotyledon) [Gonzalez-Thuillier 2015]; leaf [Gonzalez-Thuillier 2015]; root [Gonzalez-Thuillier 2015]; seed (expression in early stages of seed development) [Gonzalez-Thuillier 2015]; stem [Gonzalez-Thuillier 2015]
Post-translational modification in Helianthus annuus: proteolytic modification (sequence contains a putative transit peptide) [Gonzalez-Thuillier 2015]
Subunits in Helianthus annuus: x * 36870, calculated, mature protein, x * 45750, SDS-PAGE [Gonzalez-Thuillier 2015]
pI in Helianthus annuus: 8.4 (calculated, mature protein) [Gonzalez-Thuillier 2015]
Crystal structure in Helianthus annuus: modeling of the structure [Gonzalez-Thuillier 2015]
Cloning in Helianthus annuus: expression in Escherichia coli [Gonzalez-Thuillier 2015]
Substrates and products in Persea americana: crotonyl-N-acetyl-cysteamine + NADH -> butyryl-N-acetyl-cysteamine + NAD+ [Caughey 1982]; crotonyl-[acyl-carrier protein] + NADH + H+ <=> butyryl-[acyl-carrier protein] + NAD+ [Caughey 1982]; trans-2-decenoyl-[acyl-carrier protein] + NADH -> decanoyl-[acyl-carrier protein] + NAD+ [Caughey 1982]
Cofactors in Persea americana: NADH (absolute specificity) [Caughey 1982]
Inhibitors (-) in Persea americana: iodoacetamide [Caughey 1982]; N-ethylmaleimide [Caughey 1982]; Phenylglyoxal (preincubation with NADH prevents whereas NADPH increases the inhibition) [Caughey 1982]
KM in Persea americana: 0.0014-0.0017 mM for crotonyl-[acyl-carrier protein] [Caughey 1982]; 1.61 mM for Crotonyl-N-acetyl-cysteamine [Caughey 1982]
Specific activity in Persea americana: 0.068 µmol/min/mg [Caughey 1982]
Localisation in Persea americana: plastid [Caughey 1982]
Source tissue in Persea americana: fruit [Caughey 1982]
Molecular weight in Persea americana: 62400 Da (gel filtration) [Caughey 1982]
pH optimum in Persea americana: 6-7.5 [Caughey 1982]
pH stability in Persea americana: 6-7.5 [Caughey 1982]
Storage in Persea americana: 20°C, 0.1 M phosphate buffer, pH 7.0, unstable [Caughey 1982]
Natural substrates and products in Mycobacterium tuberculosis H37Rv: acyl-[acyl-carrier protein] + NAD+ -> trans-2,3-dehydroacyl-[acyl-carrier protein] + NADH + H+ [He 2006]; an acyl-[acyl-carrier protein] + NAD+ -> a trans-2,3-dehydroacyl-[acyl-carrier protein] + NADH + H+ [Luckner 2010a, Ghattas 2016, Stec 2014]; an acyl-[acyl-carrier protein] + NAD+ <=> a trans-2,3-dehydroacyl-[acyl-carrier protein] + NADH + H+ [Sink 2015]; a trans-2,3-dehydroacyl-[acyl-carrier protein] + NADH + H+ -> an acyl-[acyl-carrier protein] + NAD+ [Chollet 2015, Martinelli 2017]; trans-DELTA2-enolyl-[acyl-carrier protein] + NADH + H+ -> acyl-[acyl-carrier protein] + NAD+ [Prasad 2021]; trans-DELTA2-enolyl-[acyl-carrier protein] + NADH + H+ -> enolyl-[acyl-carrier protein] + NAD+ [Joshi 2017, Rodriguez 2020]; trans-2-enoyl-[acyl-carrier protein] + NADH -> acyl-[acyl-carrier protein] + NAD+ [Jayaraman 2020, Joshi 2019]
Substrates and products in Mycobacterium tuberculosis H37Rv: trans-2-decenoyl-CoA + NADH -> decanoyl-CoA + NAD+ [Parikh 1999]; acyl-[acyl-carrier protein] + NAD+ -> trans-2,3-dehydroacyl-[acyl-carrier protein] + NADH + H+ [Bonnac 2007]; crotonyl-CoA + NADH + H+ -> butyryl-CoA + NAD+ [Karioti 2008, Stec 2014]; activity detection using trans-2-dodecenyl-CoA and NADH as substrate and cofactor [Luckner 2010a]; 2-trans-dodecenoyl-CoA + NADH + H+ -> dodecanoyl-CoA + NAD+ [Sink 2015, Martinelli 2017]; octenoyl-CoA + NADH + H+ -> octanoyl-CoA + NAD+ [Voegeli 2018]; trans-2-dodecenoyl-CoA + NADH + H+ -> dodecanoyl-CoA + NAD+ [Joshi 2017, Rodriguez 2020, Dogan 2020a, Joshi 2019]
Substrates and products in Vibrio cholerae serotype O1: crotonyl-CoA + NADH + H+ -> butyryl-CoA + NAD+ [Massengo-Tiasse 2008]; crotonyl-CoA + NADPH + H+ -> butyryl-CoA + NADP+ (the native enzyme shows very weak activity with NADPH) [Massengo-Tiasse 2008]; crotonyl-[acyl-carrier protein] + NADH -> butyryl-[acyl-carrier protein] + NAD+ [Massengo-Tiasse 2008]
Cofactors in Vibrio cholerae serotype O1: NADH (shows a very strong preference for NADH over NADPH) [Massengo-Tiasse 2008]
Inhibitors (-) in Vibrio cholerae serotype O1: the enzyme is very resistant to triclosan [Massengo-Tiasse 2008]
KM in Vibrio cholerae serotype O1: 0.053 mM for NADH (native enzyme, in 0.1 M sodium phosphate buffer (pH 7)) [Massengo-Tiasse 2008]; 0.195 mM for crotonyl-[acyl-carrier protein] (native enzyme, in 0.1 M sodium phosphate buffer (pH 7)) [Massengo-Tiasse 2008]; 1.178 mM for crotonyl-CoA (native enzyme, in 0.1 M sodium phosphate buffer (pH 7)) [Massengo-Tiasse 2008]; 3.043 mM for NADPH (native enzyme, in 0.1 M sodium phosphate buffer (pH 7)) [Massengo-Tiasse 2008]
Subunits in Vibrio cholerae serotype O1: monomer (gel filtration) [Massengo-Tiasse 2008]
Cloning in Vibrio cholerae serotype O1: expressed in Escherichia coli BL21 Star (DE3) cells [Massengo-Tiasse 2008]
Purification in Vibrio cholerae serotype O1: Ni-NTA column chromatography, Vivapure D maxi H spin column chromatography, and Blue Sepharose column chromatography [Massengo-Tiasse 2008]
Inhibitors (-) in Francisella tularensis: 1-(2,4-dichlorobenzyl)-5,6-dimethyl-1H-benzimidazole [Hevener 2012]; 1-(3,4-dichlorobenzyl)-5,6-dimethyl-1H-benzimidazole (compound has significant antibacterial activity against both Gram-positive and Gram-negative bacterial pathogens) [Hevener 2012]; 1-(4-chlorobenzyl)-5,6-dimethyl-1H-benzimidazole [Hevener 2012]
IC50 in Francisella tularensis: 0.0003 mM for 1-(3,4-dichlorobenzyl)-5,6-dimethyl-1H-benzimidazole (pH not specified in the publication, temperature not specified in the publication) [Hevener 2012]; 0.0003 mM for 1-(4-chlorobenzyl)-5,6-dimethyl-1H-benzimidazole (pH not specified in the publication, temperature not specified in the publication) [Hevener 2012]; 0.0007 mM for 1-(2,4-dichlorobenzyl)-5,6-dimethyl-1H-benzimidazole (pH not specified in the publication, temperature not specified in the publication) [Hevener 2012]
Function in Francisella tularensis: physiological function (fatty acid biosynthesis and FabI activity are essential for growth even in the presence of exogenous long-chain lipids. FabI is not transcriptionally altered in the presence of exogenous long-chain lipids. Inhibition of FabI or fatty acid synthesis results in loss of viability that is not rescued by exogenous long-chain lipid supplementation. FabI and de novo fatty acid biosynthetic genes are transcriptionally active during infection) [Kingry 2013]
Subunits in Francisella tularensis: x * 29968, calculated [Mehboob 2010]; exists in different oligomeric forms that are dependent on concentration. At concentrations from 60 to 138 mM, enzyme exists as a tetramer, while at concentrations below 8 mM a dimeric unit is seen, according to dynamic light-scattering studies and size-exclusion studies [Mehboob 2010]
Molecular weight in Francisella tularensis: 29968 Da (x * 29968, calculated) [Mehboob 2010]
Crystal structure in Francisella tularensis: in complex with NAD+ and triclosan, to 2.1 A resolution. The substrate-binding loop, residues 191205, undergoes a major conformational change upon binding to triclosan and forms a lid on top of the triclosan moiety and the nicotinamide group that shields them from the solvent [Mehboob 2010]
Application in Francisella tularensis: medicine (de novo fatty acid biosynthetic components encoded in Francisella tularensis are transcriptionally active during infection in the mouse model of tularemia) [Kingry 2013]
Substrates and products in Candidatus Liberibacter asiaticus: crotonyl-CoA + NADH + H+ -> butyryl-CoA + NAD+ [Jiang 2014]
Cofactors in Candidatus Liberibacter asiaticus: NADH [Jiang 2014]
Inhibitors (-) in Candidatus Liberibacter asiaticus: isoniazid (competitive inhibitor with respect to NADH) [Jiang 2014]
Ki in Candidatus Liberibacter asiaticus: 0.00011 mM for isoniazid (with respect to NADH, at pH 7.5 and 28°C) [Jiang 2014]; 0.0068 mM for isoniazid (with respect to crotonyl-CoA, at pH 7.5 and 28°C) [Jiang 2014]
KM in Candidatus Liberibacter asiaticus: 0.0175 mM for crotonyl-CoA (at pH 7.5 and 28°C) [Jiang 2014]; 0.0205 mM for NADH (at pH 7.5 and 28°C) [Jiang 2014]
Subunits in Candidatus Liberibacter asiaticus: hexamer (x-ray crystallography) [Jiang 2014]
Molecular weight in Candidatus Liberibacter asiaticus: 61600 Da (gel filtration) [Jiang 2014]
Crystal structure in Candidatus Liberibacter asiaticus: apoform and in complex with NAD+, hanging drop vapor diffusion method, using [Jiang 2014]
Cloning in Candidatus Liberibacter asiaticus: expressed in Escherichia coli BL21(DE3) cells [Jiang 2014]
Purification in Candidatus Liberibacter asiaticus: Ni2+ Hi-Trap column chromatography and Superdex 200 gel filtration [Jiang 2014]
Substrates and products in Alistipes finegoldii: crotonoyl-CoA + NADH + H+ -> butanoyl-CoA + NAD+ [Radka 2020]
Cofactors in Alistipes finegoldii: no cofactor: NADPH [Radka 2020]; NADH (protein exhibits high-affinity, cooperative binding to NADH. Presence of NADH increases the stability of FabI to thermal denaturation by 7 degrees) [Radka 2020]
Inhibitors (-) in Alistipes finegoldii: triclosan [Radka 2020]
IC50 in Alistipes finegoldii: 0.00176 mM for triclosan (pH 8, 30°C) [Radka 2020]
KM in Alistipes finegoldii: 0.022 mM for NADH (K0.5 value, Hill coefficient 2.4, pH 8, 30°C) [Radka 2020]; 0.457 mM for crotonoyl-CoA (K0.5 value, Hill coefficient 1.5, pH 8, 30°C) [Radka 2020]
Subunits in Alistipes finegoldii: tetramer (4 * 34000, SDS-PAGE) [Radka 2020]
Molecular weight in Alistipes finegoldii: 141000 Da (sedimentation velocity analysis) [Radka 2020]; 145000 Da (gel filtration) [Radka 2020]
Thermal stability in Alistipes finegoldii: presence of NADH increases the stability of FabI to thermal denaturation by 7 degrees [Radka 2020]
Crystal structure in Alistipes finegoldii: crystal structure at 1.72 A resolution, protein adopts a Rossmann fold. FabI/NADH crystal structure at 1.86 A resolution, the protein undergoes a large conformational change to participate in covering the NADH-binding pocket [Radka 2020]
Cloning in Alistipes finegoldii: expression in Escherichia coli [Radka 2020]
Substrates and products in Helicobacter pylori: acyl-[acyl-carrier protein] + NAD+ -> trans-2,3-dehydroacyl-[acyl-carrier protein] + NADH + H+ [Lee 2007]
Cofactors in Helicobacter pylori: NAD+ [Lee 2007]
Inhibitors (-) in Helicobacter pylori: 4,4'-dichloro-2-hydroxydiphenyl ether (diclosan) [Lee 2007]; isoniazid [Lee 2007]; triclosan [Lee 2007]
Subunits in Helicobacter pylori: tetramer (homotetramer, crystallization experiments) [Lee 2002a]; homotetramer (x-ray crystallography) [Lee 2007]
Crystal structure in Helicobacter pylori: in the presence of NAD+ and triclosan, hanging drop vapor diffusion method [Lee 2002a]; in complex with NAD+ and triclosan or diclosan [Lee 2007]
Substrates and products in Arabidopsis thaliana: crotonyl-CoA + NADH + H+ -> butyryl-CoA + NAD+ [Dayan 2008]
Cofactors in Arabidopsis thaliana: NADH [Dayan 2008]
Inhibitors (-) in Arabidopsis thaliana: 2-(3-hydroxy-5-methylphenoxy)-5-methoxy-3-methyl phenol (cyperin) [Dayan 2008]; 5-chloro-2-(2,4-dichlorophenoxy)-phenol (Triclosan) [Dayan 2008]
Ki in Arabidopsis thaliana: 0.0136 mM for 2-(3-hydroxy-5-methylphenoxy)-5-methoxy-3-methyl phenol (in 10 mM sodium phosphate, pH 7.2, at 25°C) [Dayan 2008]
IC50 in Arabidopsis thaliana: 0.000046 mM for 2-(3-hydroxy-5-methylphenoxy)-5-methoxy-3-methyl phenol (in 10 mM sodium phosphate, pH 7.2, at 25°C) [Dayan 2008]; 0.089 mM for 5-chloro-2-(2,4-dichlorophenoxy)-phenol (in 10 mM sodium phosphate, pH 7.2, at 25°C) [Dayan 2008]
KM in Arabidopsis thaliana: 0.288 mM for crotonyl-CoA (in 10 mM sodium phosphate, pH 7.2, at 25°C) [Dayan 2008]
Cloning in Arabidopsis thaliana: expressed in Escherichia coli BL21(DE3) cells [Dayan 2008]
Purification in Arabidopsis thaliana: HisTrap HP column chromatography [Dayan 2008]
Natural substrates and products in Leishmania donovani: a trans-2,3-dehydroacyl-[acyl-carrier protein] + NADH + H+; comment, then products: NADH is the preferred cofactor an acyl-[acyl-carrier protein] + NAD+ [Yadav 2021]; a trans-2,3-dehydroacyl-[acyl-carrier protein] + NADPH + H+ -> an acyl-[acyl-carrier protein] + NADP+ [Yadav 2021]
Substrates and products in Leishmania donovani: a trans-2,3-dehydroacyl-[acyl-carrier protein] + NADH + H+ NADH is the preferred cofactor; products: an acyl-[acyl-carrier protein] + NAD+ [Yadav 2021]; a trans-2,3-dehydroacyl-[acyl-carrier protein] + NADPH + H+ -> an acyl-[acyl-carrier protein] + NADP+ [Yadav 2021]
Cofactors in Leishmania donovani: NADH preferred cofactor [Yadav 2021]; NADPH [Yadav 2021]
Inhibitors (-) in Leishmania donovani: triclosan [Yadav 2021]
Source tissue in Leishmania donovani: amastigote [Yadav 2021]; promastigote [Yadav 2021]
Substrates and products in Haemophilus influenzae: crotonyl-CoA + NADH -> butyryl-CoA + NAD+ [Marcinkeviciene 2001]; trans-2-dodecenoyl-[acyl-carrier protein] + NADH -> dodecanoyl-[acyl-carrier protein] + NAD+ [Seefeld 2003]
Cofactors in Haemophilus influenzae: NADH [Seefeld 2003]
Inhibitors (-) in Haemophilus influenzae: Hexachlorophene (50% inhibition at 0.0025 mM) [Marcinkeviciene 2001]; [5-chloro-2-(2,4-dichlorophenoxy)phenol] (50% inhibition at 0.0001 mM in the presence of NAD+, 50% inhibition at 0.0024 mM in the absence of NAD+) [Marcinkeviciene 2001]; (E)-N-methyl-3-(7-oxo-5,6,7,8-tetrahydro-1,8-naphthyridin-3-yl)-N-(1,2,7-trimethyl-1H-indol-3-ylmethyl)acrylamide (0.00007 mM, 50% inhibition) [Seefeld 2003]; (E)-N-methyl-N-(1,2-dimethyl-1H-indol-3-ylmethyl)-N-methyl-3-(7-oxo-5,6,7,8-tetrahydro-1,8-naphthyridin-3-yl)acrylamide (0.000025 mM, 50% inhibition) [Seefeld 2003]; (E)-N-methyl-N-(1-methyl-1H-indol-2-ylmethyl)-3-(7-oxo-5,6,7,8-tetrahydro-1,8-naphthyridin-3-yl)acrylamide (0.0006 mM, 50% inhibition) [Seefeld 2003]; (E)-N-methyl-N-(1-methyl-1H-indol-3-ylmethyl)-3-(7-oxo-5,6,7,8-tetrahydro-1,8-naphthyridin-3-yl)acrylamide (0.0004 mM, 50% inhibition) [Seefeld 2003]; (E)-N-methyl-N-(2-methyl-1H-indol-3-ylmethyl)-3-(7-oxo-5,6,7,8-tetrahydro-1,8-naphthyridin-3-yl)acrylamide (0.00013 mM, 50% inhibition) [Seefeld 2003]
Ki in Haemophilus influenzae: 0.0000043 mM for (E)-N-methyl-N-(1-methyl-1H-indol-2-ylmethyl)-3-(7-oxo-5,6,7,8-tetrahydro-1,8-naphthyridin-3-yl)acrylamide (30°C, pH 6.5) [Seefeld 2003]
Natural substrates and products in Listeria monocytogenes: trans-2-enoyl-[acyl-carrier protein] + NADH + H+ -> acyl-[acyl-carrier protein] + NAD+ [Yao 2016]
Cofactors in Listeria monocytogenes: NADH [Yao 2016]
Inhibitors (-) in Listeria monocytogenes: AFN-1252 [Yao 2016]
Function in Listeria monocytogenes: metabolism (the enzyme catalyzes the last step in each elongation cycle of type II bacterial fatty acid synthesis and is a key regulatory protein in bacterial fatty acid synthesis) [Yao 2016]; physiological function (the enzyme is essential for the intracellular growth of Listeria monocytogenes) [Yao 2016]
Subunits in Listeria monocytogenes: x * 28300, SDS-PAGE [Yao 2016]
Molecular weight in Listeria monocytogenes: 28300 Da (x * 28300, SDS-PAGE) [Yao 2016]
Cloning in Listeria monocytogenes: expressed in Escherichia coli JP1111 cells [Yao 2016]
Subunits in Aliivibrio fischeri: x * 43800, calculated [Park 2012]
Molecular weight in Aliivibrio fischeri: 43800 Da (x * 43800, calculated) [Park 2012]
Crystal structure in Aliivibrio fischeri: to 2.7 A resolution, orthorhombic space group P21212, with unit-cell parameters a = 123.53, b = 164.14, c = 97.07A [Park 2012]
Cloning in Aliivibrio fischeri: expression in Escherichia coli [Park 2012]

Enzyme: EC 1.3.1.9: enoyl-[acyl-carrier-protein] reductase (NADH).
Protein in Acinetobacter sp. RS1: studied in [Liu 2014]
Names used in Acinetobacter sp. RS1: enoyl acyl carrier protein reductase [Liu 2014]; enoyl-ACP reductase [Liu 2014]; FabI [Liu 2014]
Protein in Helianthus annuus: ENR1 (F2VTN4), ENR2 (F2VTN5) [Gonzalez-Thuillier 2015]
Names used in Helianthus annuus: ENR1 [Gonzalez-Thuillier 2015]; ENR2 [Gonzalez-Thuillier 2015]
Protein in Persea americana: avocado [Caughey 1982]
Protein in Mycobacterium tuberculosis H37Rv: inhA (P9WGR1) [Parikh 1999, He 2006, Bonnac 2007, Kumar 2008, Dias 2007, Subba Rao 2008a, Stigliani 2008, Kumar 2010, Luckner 2010a, Ghattas 2016, Chollet 2015, Voegeli 2018, Lone 2017, Prasad 2021, Joshi 2017, Rodriguez 2020, Dogan 2020b, Jayaraman 2020, Joshi 2019, Pinzi 2019]; studied in [Karioti 2008, Stec 2014, Sink 2015, Martinelli 2017, Dogan 2020a, Pflegr 2021, Unissa 2017]
Protein in Vibrio cholerae serotype O1: strain ATCC 14547 [Massengo-Tiasse 2008]
Names used in Vibrio cholerae serotype O1: enoyl-ACP reductase [Massengo-Tiasse 2008]; enoyl-acyl carrier protein reductase [Massengo-Tiasse 2008]; FabV [Massengo-Tiasse 2008]
Protein in Francisella tularensis: fabI (Q5NGQ3) [Mehboob 2010, Hevener 2012]; studied in [Kingry 2013]
Names used in Francisella tularensis: FabI [Mehboob 2010, Kingry 2013, Hevener 2012]; FTT_0782 (locus name) [Mehboob 2010]
Protein in Candidatus Liberibacter asiaticus: C6XEY3 [Jiang 2014]
Names used in Candidatus Liberibacter asiaticus: enoyl-acyl carrier protein reductase I [Jiang 2014]; ENR [Jiang 2014]; FabI [Jiang 2014]
Protein in Alistipes finegoldii: A0A174E195 [Radka 2020]
Names used in Alistipes finegoldii: FabI [Radka 2020]
Protein in Helicobacter pylori: studied in [Lee 2002a]; fabI (O24990) [Lee 2007]
Names used in Helicobacter pylori: enoyl-acyl carrier protein reductase [Lee 2007]; ENR [Lee 2007]
Protein in Arabidopsis thaliana: variant Columbia [Col-0] [Dayan 2008]
Names used in Arabidopsis thaliana: enoyl (acyl carrier protein) reductase [Dayan 2008]; ENR [Dayan 2008]
Protein in Leishmania donovani: E9BQL7 [Yadav 2021]
Names used in Leishmania donovani: enoyl acyl carrier protein reductase [Yadav 2021]; enoyl-ACP reductase [Yadav 2021]; ENR [Yadav 2021]
Protein in Haemophilus influenzae: studied in [Marcinkeviciene 2001, Seefeld 2003]
Protein in Listeria monocytogenes: studied in [Yao 2016]
Names used in Listeria monocytogenes: enoyl-acyl carrier protein reductase I [Yao 2016]; FabI [Yao 2016]
Protein in Aliivibrio fischeri: fabV (Q5E6G3) [Park 2012]
Names used in Aliivibrio fischeri: FabV [Park 2012]; VF_0888 [Park 2012]

References:
[Caughey 1982] Caughey, I.; Kekwick, R.G.O. The characteristics of some components of the fatty acid synthetase system in the plastids from the mesocarp of avocado (Persea americana) fruit (1982), Eur. J. Biochem., 123, 553-561.
[Parikh 1999] Parikh, S.; Moynihan, D.P.; Xiao, G.; Tonge, P.J. Roles of tyrosine 158 and lysine 165 in the catalytic mechanism of InhA, the enoyl-ACP reductase from Mycobacterium tuberculosis (1999), Biochemistry, 38, 13623-13634.
[Marcinkeviciene 2001] Marcinkeviciene, J.; Jiang, W.; Kopcho, L.M.; Locke, G.; Luo, Y.; Copeland, R.A. Enoyl-ACP reductase (FabI) of Haemophilus influenzae: steady-state kinetic mechanism and inhibition by triclosan and hexachlorophene (2001), Arch. Biochem. Biophys., 390, 101-108.
[Lee 2002a] Lee, H.H.; Yun, J.; Moon, J.; Han, B.W.; Lee, B.I.; Lee, J.Y.; Suh, S.W. Crystallization and preliminary x-ray crystallographic analysis of enoyl-acyl carrier protein reductase from Helicobacter pylori (2002), Acta Crystallogr. Sect. D, 58, 1071-1073.
[Seefeld 2003] Seefeld, M.A.; Miller, W.H.; Newlander, K.A.; Burgess, W.J.; DeWolf, W.E., Jr.; Elkins, P.A.; Head, M.S.; Jakas, D.R.; Janson, C.A.; Keller, P.M.; Manley, P.J.; Moore, T.D.; Payne, D.J.; Pearson, S.; Polizzi, B.J.; Qiu, X.; Rittenhouse, S.F.; Uzinskas, I.N.; Wallis, N.G.; Huffman, W.F. Indole naphthyridinones as inhibitors of bacterial enoyl-ACP reductases FabI and FabK (2003), J. Med. Chem., 46, 1627-1635.
[He 2006] He, X.; Alian, A.; Stroud, R.; Ortiz de Montellano, P.R. Pyrrolidine carboxamides as a novel class of inhibitors of enoyl acyl carrier protein reductase from Mycobacterium tuberculosis (2006), J. Med. Chem., 49, 6308-6323.
[Bonnac 2007] Bonnac, L.; Gao, G.Y.; Chen, L.; Felczak, K.; Bennett, E.M.; Xu, H.; Kim, T.; Liu, N.; Oh, H.; Tonge, P.J.; Pankiewicz, K.W. Synthesis of 4-phenoxybenzamide adenine dinucleotide as NAD analogue with inhibitory activity against enoyl-ACP reductase (InhA) of Mycobacterium tuberculosis (2007), Bioorg. Med. Chem. Lett., 17, 4588-4591.
[Massengo-Tiasse 2008] Massengo-Tiasse, R.P.; Cronan, J.E. Vibrio cholerae FabV defines a new class of enoyl-acyl carrier protein reductase (2008), J. Biol. Chem., 283, 1308-1316.
[Kumar 2008] Kumar, A.; Siddiqi, M.I. CoMFA based de novo design of pyrrolidine carboxamides as inhibitors of enoyl acyl carrier protein reductase from Mycobacterium tuberculosis (2008), J. Mol. Model., 14, 923-935.
[Dias 2007] Dias, M.V.; Vasconcelos, I.B.; Prado, A.M.; Fadel, V.; Basso, L.A.; de Azevedo, W.F.; Santos, D.S. Crystallographic studies on the binding of isonicotinyl-NAD adduct to wild-type and isoniazid resistant 2-trans-enoyl-ACP (CoA) reductase from Mycobacterium tuberculosis (2007), J. Struct. Biol., 159, 369-380.
[Karioti 2008] Karioti, A.; Skaltsa, H.; Zhang, X.; Tonge, P.J.; Perozzo, R.; Kaiser, M.; Franzblau, S.G.; Tasdemir, D. Inhibiting enoyl-ACP reductase (FabI) across pathogenic microorganisms by linear sesquiterpene lactones from Anthemis auriculata (2008), Phytomedicine, 15, 1125-1129.
[Dayan 2008] Dayan, F.E.; Ferreira, D.; Wang, Y.H.; Khan, I.A.; McInroy, J.A.; Pan, Z. A pathogenic fungi diphenyl ether phytotoxin targets plant enoyl (acyl carrier protein) reductase (2008), Plant Physiol., 147, 1062-1071.
[Lee 2007] Lee, H.H.; Moon, J.; Suh, S.W. Crystal structure of the Helicobacter pylori enoyl-acyl carrier protein reductase in complex with hydroxydiphenyl ether compounds, triclosan and diclosan (2007), Proteins Struct. Funct. Bioinform., 69, 691-694.
[Subba Rao 2008a] Subba Rao, G.; Vijayakrishnan, R.; Kumar, M. Structure-based design of a novel class of potent inhibitors of InhA, the enoyl acyl carrier protein reductase from Mycobacterium tuberculosis: a computer modelling approach (2008), Chem. Biol. Drug Des., 72, 444-449.
[Stigliani 2008] Stigliani, J.L.; Arnaud, P.; Delaine, T.; Bernardes-Genisson, V.; Meunier, B.; Bernadou, J. Binding of the tautomeric forms of isoniazid-NAD adducts to the active site of the Mycobacterium tuberculosis enoyl-ACP reductase (InhA): a theoretical approach (2008), J. Mol. Graph. Model., 27, 536-545.
[Kumar 2010] Kumar, A.; Siddiqi, M.I. Receptor based 3D-QSAR to identify putative binders of Mycobacterium tuberculosis enoyl acyl carrier protein reductase (2010), J. Mol. Model., 16, 877-893.
[Luckner 2010a] Luckner, S.R.; Liu, N.; am Ende, C.W.; Tonge, P.J.; Kisker, C. A slow, tight binding inhibitor of InhA, the enoyl-acyl carrier protein reductase from Mycobacterium tuberculosis (2010), J. Biol. Chem., 285, 14330-14337.
[Mehboob 2010] Mehboob, S.; Truong, K.; Santarsiero, B.D.; Johnson, M.E. Structure of the Francisella tularensis enoyl-acyl carrier protein reductase (FabI) in complex with NAD(+) and triclosan (2010), Acta Crystallogr. Sect. F, 66, 1436-1440.
[Park 2012] Park, A.K.; Lee, J.H.; Chi, Y.M.; Moon, J.H. Crystallization and preliminary X-ray crystallographic studies of a new class of enoyl-(acyl-carrier protein) reductase, FabV, from Vibrio fischeri (2012), Acta Crystallogr. Sect. F, 68, 78-80.
[Kingry 2013] Kingry, L.C.; Cummings, J.E.; Brookman, K.W.; Bommineni, G.R.; Tonge, P.J.; Slayden, R.A. The Francisella tularensis FabI enoyl-acyl carrier protein reductase gene is essential to bacterial viability and is expressed during infection (2013), J. Bacteriol., 195, 351-358.
[Hevener 2012] Hevener, K.E.; Mehboob, S.; Su, P.C.; Truong, K.; Boci, T.; Deng, J.; Ghassemi, M.; Cook, J.L.; Johnson, M.E. Discovery of a novel and potent class of F. tularensis enoyl-reductase (FabI) inhibitors by molecular shape and electrostatic matching (2012), J. Med. Chem., 55, 268-279.
[Ghattas 2016] Ghattas, M.A.; Mansour, R.A.; Atatreh, N.; Bryce, R.A. Analysis of enoyl-acyl carrier protein reductase structure and interactions yields an efficient virtual screening approach and suggests a potential allosteric site (2016), Chem. Biol. Drug Des., 87, 131-142.
[Liu 2014] Liu, J.; Wu, J.; Li, Z. Enoyl acyl carrier protein reductase (FabI) catalyzed asymmetric reduction of the C=C double bond of alpha,beta-unsaturated ketones: preparation of (R)-2-alkyl-cyclopentanones (2014), Chem. Commun. (Camb.), 50, 9729-9732.
[Stec 2014] Stec, J.; Vilcheze, C.; Lun, S.; Perryman, A.L.; Wang, X.; Freundlich, J.S.; Bishai, W.; Jacobs, W.R.; Kozikowski, A.P. Biological evaluation of potent triclosan-derived inhibitors of the enoyl-acyl carrier protein reductase InhA in drug-sensitive and drug-resistant strains of Mycobacterium tuberculosis (2014), ChemMedChem, 9, 2528-2537.
[Yao 2016] Yao, J.; Ericson, M.E.; Frank, M.W.; Rock, C.O. Enoyl-acyl carrier protein reductase I (FabI) is essential for the intracellular growth of Listeria monocytogenes (2016), Infect. Immun., 84, 3597-3607.
[Sink 2015] Sink, R.; Sosic, I.; Zivec, M.; Fernandez-Menendez, R.; Turk, S.; Pajk, S.; Alvarez-Gomez, D.; Lopez-Roman, E.M.; Gonzales-Cortez, C.; Rullas-Triconado, J.; Angulo-Barturen, I.; Barros, D.; Ballell-Pages, L.; Young, R.J.; Encinas, L.; Gobec, S. Design, synthesis, and evaluation of new thiadiazole-based direct inhibitors of enoyl acyl carrier protein reductase (InhA) for the treatment of tuberculosis (2015), J. Med. Chem., 58, 613-624.
[Chollet 2015] Chollet, A.; Mourey, L.; Lherbet, C.; Delbot, A.; Julien, S.; Baltas, M.; Bernadou, J.; Pratviel, G.; Maveyraud, L.; Bernardes-Genisson, V. Crystal structure of the enoyl-ACP reductase of Mycobacterium tuberculosis (InhA) in the apo-form and in complex with the active metabolite of isoniazid pre-formed by a biomimetic approach (2015), J. Struct. Biol., 190, 328-337.
[Jiang 2014] Jiang, L.; Gao, Z.; Li, Y.; Wang, S.; Dong, Y. Crystal structures and kinetic properties of enoyl-acyl carrier protein reductase I from Candidatus Liberibacter asiaticus (2014), Protein Sci., 23, 366-377.
[Martinelli 2017] Martinelli, L.K.B.; Rotta, M.; Villela, A.D.; Rodrigues-Junior, V.S.; Abbadi, B.L.; Trindade, R.V.; Petersen, G.O.; Danesi, G.M.; Nery, L.R.; Pauli, I.; Campos, M.M.; Bonan, C.D.; de Souza, O.N.; Basso, L.A.; Santos, D.S. Functional, thermodynamics, structural and biological studies of in silico-identified inhibitors of Mycobacterium tuberculosis enoyl-ACP(CoA) reductase enzyme (2017), Sci. Rep., 7, 46696.
[Gonzalez-Thuillier 2015] Gonzalez-Thuillier, I.; Venegas-Caleron, M.; Garces, R.; von Wettstein-Knowles, P.; Martinez-Force, E. Sunflower (Helianthus annuus) fatty acid synthase complex enoyl-[acyl carrier protein]-reductase genes (2015), Planta, 241, 43-56 .
[Voegeli 2018] Voegeli, B.; Rosenthal, R.G.; Stoffel, G.M.M.; Wagner, T.; Kiefer, P.; Cortina, N.S.; Shima, S.; Erb, T.J. InhA, the enoyl-thioester reductase from Mycobacterium tuberculosis forms a covalent adduct during catalysis (2018), J. Biol. Chem., 293, 17200-17207 .
[Radka 2020] Radka, C.D.; Frank, M.W.; Yao, J.; Seetharaman, J.; Miller, D.J.; Rock, C.O. The genome of a Bacteroidetes inhabitant of the human gut encodes a structurally distinct enoyl-acyl carrier protein reductase (FabI) (2020), J. Biol. Chem., 295, 7635-7652 .
[Lone 2017] Lone, M.Y.; Athar, M.; Gupta, V.K.; Jha, P.C. Identification of Mycobacterium tuberculosis enoyl-acyl carrier protein reductase inhibitors A combined in-silico and in-vitro analysis (2017), J. Mol. Graph. Model., 76, 172-180 .
[Prasad 2021] Prasad, M.S.; Bhole, R.P.; Khedekar, P.B.; Chikhale, R.V. Mycobacterium enoyl acyl carrier protein reductase (InhA) A key target for antitubercular drug discovery (2021), Bioorg. Chem., 115, 105242 .
[Joshi 2017] Joshi, S.D.; More, U.A.; Dixit, S.R.; Balmi, S.V.; Kulkarni, B.G.; Ullagaddi, G.; Lherbet, C.; Aminabhavi, T.M. Chemical synthesis and in silico molecular modeling of novel pyrrolyl benzohydrazide derivatives Their biological evaluation against enoyl ACP reductase (InhA) and Mycobacterium tuberculosis (2017), Bioorg. Chem., 75, 181-200 .
[Rodriguez 2020] Rodriguez, F.; Saffon, N.; Sammartino, J.; Degiacomi, G.; Pasca, M.; Lherbet, C. First triclosan-based macrocyclic inhibitors of InhA enzyme (2020), Bioorg. Chem., 95, 103498 .
[Dogan 2020a] Dogan, H.; Dogan, S.D.; Guenduez, M.G.; Krishna, V.S.; Lherbet, C.; Sriram, D.; Sahin, O.; Saripinar, E. Discovery of hydrazone containing thiadiazoles as Mycobacterium tuberculosis growth and enoyl acyl carrier protein reductase (InhA) inhibitors (2020), Eur. J. Med. Chem., 188, 112035 .
[Dogan 2020b] Dogan, S.D.; Guenduez, M.G.; Dogan, H.; Krishna, V.S.; Lherbet, C.; Sriram, D. Design and synthesis of thiourea-based derivatives as Mycobacterium tuberculosis growth and enoyl acyl carrier protein reductase (InhA) inhibitors (2020), Eur. J. Med. Chem., 199, 112402 .
[Pflegr 2021] Pflegr, V.; Horvath, L.; Stolariova, J.; Pal, A.; Kordulakova, J.; Bosze, S.; Vinsova, J.; Kratky, M. Design and synthesis of 2-(2-isonicotinoylhydrazineylidene)propanamides as InhA inhibitors with high antitubercular activity (2021), Eur. J. Med. Chem., 223, 113668 .
[Yadav 2021] Yadav, S.; Mandal, H.; Saravanan, V.; Das, P.; Singh, S. In vitro and in silico analysis of L. donovani enoyl acyl carrier protein reductase - A possible drug target (2021), J. Biomol. Struct. Dyn., 39, 6056-6069 .
[Jayaraman 2020] Jayaraman, M.; Ramadas, K. An integrated computational investigation to unveil the structural impacts of mutation on the InhA structural gene of Mycobacterium tuberculosis (2020), J. Mol. Graph. Model., 101, 107768 .
[Joshi 2019] Joshi, S.; Kumar, S.; Patil, S.; Vijayakumar, M.; Kulkarni, V.; Nadagouda, M.; Badiger, A.; Lherbet, C.; Aminabhavi, T. Chemical synthesis, molecular modeling and pharmacophore mapping of new pyrrole derivatives as inhibitors of InhA enzyme and Mycobacterium tuberculosis growth (2019), Med. Chem. Res., 28, 1838-1863 .
[Pinzi 2019] Pinzi, L.; Lherbet, C.; Baltas, M.; Pellati, F.; Rastelli, G. In silico repositioning of cannabigerol as a novel inhibitor of the enoyl acyl carrier protein (ACP) reductase (InhA) (2019), Molecules, 24, 2567 .
[Unissa 2017] Unissa, A.; Dusthackeer, V.; Kumar, M.; Nagarajan, P.; Sukumar, S.; Kumari, V.; Lakshmi, A.; Hanna, L. Variants of katG, inhA and nat genes are not associated with mutations in efflux pump genes (mmpL3 and mmpL7) in isoniazid-resistant clinical isolates of Mycobacterium tuberculosis from India (2017), Tuberculosis, 107, 144-148 .